# decaprenyl-diphosphate synthase subunit 2
KEGG ortholog K12505
Symbol: PDSS2
EC: 2.5.1.91

[Reactions catalysed]
trans,trans-Farnesyl diphosphate + 7 Isopentenyl diphosphate <=> all-trans-Decaprenyl diphosphate + 7 Diphosphate (R09249)

[Pathways]
Terpenoid backbone biosynthesis (map00900)
Biosynthesis of secondary metabolites (map01110)

[Diseases]
Coenzyme Q10 deficiency (H00999)

[Functional classification]
KEGG Orthology (KO) > Brite Hierarchies > Protein families: metabolism > Prenyltransferases
Enzymes > 2. Transferases > 2.5  Transferring alkyl or aryl groups, other than methyl groups > 2.5.1  Transferring alkyl or aryl groups, other than methyl groups (only sub-subclass identified to date) > 2.5.1.91  all-trans-decaprenyl-diphosphate synthase
Prenyltransferases > Terpene biosynthesis > Prenyl diphosphate synthase

[Genes in model organisms]
Homo sapiens (human): PDSS2
Mus musculus (house mouse): Pdss2
Drosophila melanogaster (fruit fly): Pdss2
Rattus norvegicus (rat): Pdss2
Danio rerio (zebrafish): pdss2

[References]
Saiki R et al. Characterization of solanesyl and decaprenyl diphosphate synthases in mice and humans. FEBS J 272:5606-22 (2005) doi:10.1111/j.1742-4658.2005.04956.x
